Cyclic amidines (cpd12819) in ModelSEED biochemistry

Synonyms: Cyclic amidine

KEGG C06059

Formed in:
- Carbamoylphosphate <=> Cyclic amidines (rxn05993)
Consumed in:
- H2O + Cyclic amidines <=> NH3 + Cyclic amide (rxn07058, EC 3.5.4.1, 3.5.4.11)